Curated chemical-gene interactions, Comparative Toxicogenomics Database
Organism: Rattus norvegicus

Interactions in context:
- the compound inhibits the reaction [Glucose results in increased activity of G6PC1 protein] (PMID 16920846)
- the compound promotes the reaction [Fructose results in decreased expression of SLC34A2 mRNA] (PMID 18400728)

Compound: tungstate (MeSH C045951)
